Receptor: PLXNB3
Organism: Homo sapiens
Protein name: Plexin-B3

Ligands in cell-cell communication lists:
- SEMA5A (Semaphorin-5A): listed by Baccin 2019 (via LIANA), CellChatDB (via LIANA), CellChatDB v2, CellPhoneDB (via LIANA), CellPhoneDB v5, CellTalkDB, Cellinker (via LIANA), ConnectomeDB2025, EMBRACE (via LIANA), HPMR (via LIANA), ICELLNET v2, LIANA consensus, LRdb, NicheNet v1, NicheNet v2, OmniPath ligrecextra, Ramilowski 2015, connectomeDB2020, iTALK; SEMA5 signalling; cell-cell contact; Signaling by Semaphorin; ligand-receptor; Semaphorin; plasma membrane ligand; inferred from the human pair; literature supported; stimulation; PMID 27533782, 15218527, 26633812
- SEMA4A (Semaphorin-4A): listed by CellChatDB (via LIANA), CellChatDB v2, CellTalkDB, Cellinker (via LIANA), ConnectomeDB2025, ICELLNET (via LIANA), ICELLNET v2, LIANA consensus, LRdb, NicheNet v2, OmniPath ligrecextra; SEMA4 signalling; cell-cell contact; Semaphorin; inferred from the human pair; PMID 27533782, 11245885, 32196115, 20043131, 17318185, 26633812
- SEMA4D (Semaphorin-4D): listed by CellChatDB (via LIANA), CellChatDB v2, CellPhoneDB v5, Cellinker (via LIANA), ICELLNET v2, LIANA consensus, NicheNet v2; SEMA4 signalling; cell-cell contact; ligand-receptor; Semaphorin; PMID 27533782, 35922511
- MET (Hepatocyte growth factor receptor): listed by Cellinker (via LIANA)
- SEMA3D (Semaphorin-3D): listed by ConnectomeDB2025; inferred from the human pair; PMID 38628398
- SEMA3E (Semaphorin-3E): listed by ConnectomeDB2025; inferred from the human pair; PMID 38628398
- SEMA4G (Semaphorin-4G): listed by NicheNet v2